Pathway: L-lysine biosynthesis via DAP pathway
Organism: Leptospira biflexa serovar Patoc (strain Patoc 1 / Ames)

Class: Amino-acid biosynthesis

Sub-pathway: (S)-tetrahydrodipicolinate from L-aspartate
Step 3 of 4: 4-hydroxy-tetrahydrodipicolinate synthase, gene dapA (LBF_0710), UniProt B0SCT0, EC 4.3.3.7
  L-aspartate 4-semialdehyde + pyruvate = (2S,4S)-4-hydroxy-2,3,4,5-tetrahydrodipicolinate + H2O + H(+) [RHEA:34171]
  Location: Cytoplasm
  Evidence for the pathway: by sequence model

Sub-pathway: LL-2,6-diaminopimelate from (S)-tetrahydrodipicolinate (aminotransferase route)
Step 1 of 1: LL-diaminopimelate aminotransferase, gene dapL (LBF_0994), UniProt B0SEH8, EC 2.6.1.83
  (2S,6S)-2,6-diaminopimelate + 2-oxoglutarate = (S)-2,3,4,5-tetrahydrodipicolinate + L-glutamate + H2O + H(+) [RHEA:23988]
  Cofactors: pyridoxal 5'-phosphate
  Evidence for the pathway: by sequence model

Sub-pathway: DL-2,6-diaminopimelate from LL-2,6-diaminopimelate
Step 1 of 1: Diaminopimelate epimerase, gene dapF (LBF_0565), UniProt B0SC36, EC 5.1.1.7
  (2S,6S)-2,6-diaminopimelate = meso-2,6-diaminopimelate [RHEA:15393]
  Location: Cytoplasm
  Function: Catalyzes the stereoinversion of LL-2,6-diaminopimelate (L,L-DAP) to meso-diaminopimelate (meso-DAP), a precursor of L-lysine and an essential component of the bacterial peptidoglycan.
  Evidence for the pathway: by sequence model
